A lipid-related gene of Arabidopsis thaliana (LIPID MAPS Proteome Database).

EC Number: 2.3.1.-
Catalytic Activity: Acyl-CoA + 1-acyl-sn-glycero-3- phosphatidylserine = CoA + 1,2-diacyl-sn-glycero-3- phosphatidylserine.
Catalytic Activity: Acyl-CoA + 1-acyl-sn-glycero-3-phosphocholine = CoA + 1,2-diacyl-sn-glycero-3-phosphocholine.
Catalytic Activity: Acyl-CoA + 1-acyl-sn-glycero-3- phosphoethanolamine = CoA + 1,2-diacyl-sn-glycero-3- phosphoethanolamine.
Disruption Phenotype: No visible phenotype under normal growth conditions, but the double mutants lpcat1 and lpcat2-2 show increased contents of very-long-chain fatty acids and decreased polyunsaturated fatty acids in seed triacylglycerols. {ECO:0000269 PubMed:22233193, ECO:0000269 PubMed:22932756, ECO:0000269 PubMed:23150634}.
Function: Lysophospholipid acyltransferase with broad specificity. Mediates the conversion of lysophosphatidylethanolamine (1-acyl- sn-glycero-3-phosphoethanolamine or LPE) into phosphatidylethanolamine (1,2-diacyl-sn-glycero-3- phosphoethanolamine or PE) (LPEAT activity). Catalyzes the acylation of lysophosphatidylserine (1-acyl-2-hydroxy-sn-glycero- 3-phospho-L-serine or LPS) into phosphatidylserine (1,2-diacyl-sn- glycero-3-phospho-L-serine or PS) (LPSAT activity). Can convert lysophosphatidylcholine (1-acyl-sn-glycero-3-phosphocholine or LPC) into phosphatidylcholine (1,2-diacyl-sn-glycero-3- phosphocholine or PC) (LPCAT activity) Can also utilizes lysophosphatidylglycerol (LPG) as substrate in vitro. Has neither activity towards lysophosphatidic acid (LPA) nor lysophosphatidylinositol (LPI). Lysophospholipid acyltransferases (LPLATs) catalyze the reacylation step of the phospholipid remodeling pathway also known as the Lands cycle. The primary function of the Lands cycle is to provide a route for acyl remodeling to modify fatty acid (FA) composition of phospholipids derived from the Kennedy pathway. Is involved in PC acyl editing and phosphocholine headgroup exchange between PC and diacylglycerols. This processes control the majority of acyl fluxes through PC to provide polyunsaturated fatty acids for triacylglycerols synthesis in seeds. {ECO:0000269 PubMed:18154737, ECO:0000269 PubMed:22932756, ECO:0000269 PubMed:23150634}.
Similarity: Belongs to the membrane-bound acyltransferase family. {ECO:0000305}.
Subcellular Location: Endoplasmic reticulum membrane {ECO:0000305 PubMed:22923678}; Multi-pass membrane protein {ECO:0000305 PubMed:22923678}.
Tissue Specificity: Expressed in rosette leaves, pollen grains, developing embryos and developing seeds. {ECO:0000269 PubMed:23150634}.
KEGG pathways: Ether lipid metabolism; Glycerolipid metabolism; Glycerophospholipid metabolism
Reactome pathways: Acyl chain remodelling of PI
GO function: 1-acylglycerophosphocholine O-acyltransferase activity (IMP); lysophospholipid acyltransferase activity (IGI); transferase activity, transferring acyl groups (IDA)
GO process: glycerolipid biosynthetic process (IMP); phospholipid biosynthetic process (IEA); triglyceride biosynthetic process (IGI); triglyceride metabolic process (IMP)
GO component: endoplasmic reticulum (IDA); integral component of membrane (IEA)
Domains: Membrane bound O-acyl transferase, MBOAT

Together, these records describe AT1G63050, lysophosphatidylcholine acyltransferase (Arabidopsis thaliana).